Events in order:
1. Molecular initiating event: Thyroperoxidase, Inhibition [molecular level]
2. Key event: Thyroid hormone synthesis, Decreased [cellular level]
3. Key event: Thyroxine (T4) in serum, Decreased [tissue level]
4. Key event: Decreased, Triiodothyronine (T3) [tissue level]
5. Key event: Decreased, Eye size [organ level]
6. Key event: Altered, Visual function [organ level]
7. Adverse outcome: Increased Mortality [population level]
8. Adverse outcome: Decrease, Population growth rate [population level]

Causal links:
- Thyroperoxidase, Inhibition -> Thyroid hormone synthesis, Decreased (adjacent)
- Thyroid hormone synthesis, Decreased -> Thyroxine (T4) in serum, Decreased (adjacent)
- Thyroxine (T4) in serum, Decreased -> Decreased, Triiodothyronine (T3) (adjacent)
- Decreased, Triiodothyronine (T3) -> Decreased, Eye size (adjacent)
- Decreased, Eye size -> Altered, Visual function (adjacent)
- Altered, Visual function -> Increased Mortality (adjacent)
- Increased Mortality -> Decrease, Population growth rate (adjacent)

Name: Thyroperoxidase inhibition leading to altered visual function via decreased eye size
Adverse outcome pathway 364, AOP-Wiki. Short name: TPOi eye size
OECD status: Under Development

Evidence for chemical initiation (Thyroperoxidase, Inhibition):
There is a wealth of information on the inhibition of TPO by drugs such as MMI and PTU, as well as environmental xenobiotics. In the landmark paper on TH system disruption by environmental chemicals, Brucker-Davis (1998) identified environmental chemicals that depressed TH synthesis by inhibiting TPO. Hurley (1998) listed TPO as a major target for thyroid tumor inducing pesticides. More recent work has tested over 1000 chemicals using a high-throughput screening assay (Paul-Friedman et al., 2016).

Regulatory relevance (Increased Mortality):
Increased mortality is one of the most common regulatory assessment endpoints, along with reduced growth and reduced reproduction.

Regulatory relevance (Decrease, Population growth rate):
Maintenance of sustainable fish and wildlife populations (i.e., adequate to ensure long-term delivery of valued ecosystem services) is a widely accepted regulatory goal upon which risk assessments and risk management decisions are based.

Domain of applicability:
Taxonomic domain of applicability
According to the evaluation of the empirical taxonomic domain of applicability (tDOA) of an adverse outcome pathway network for thyroid hormone system disruption (THSD) by Haigis et al., 2023, the level of confidence for a linkage between TPO inhibition and reduced thyroid hormone (TH) levels as well as for a linkage between THSD and altered visual function in general, was considered high for mammals and fish and moderate for amphibians. In addition, the level of confidence was considered moderate for birds for a linkage between THSD and altered visual function. This was supported by structural protein conservation analysis by Lalone et al., 2018 and Haigis et al., 2023. Structural protein conservation of mammalian, fish, amphibian, reptilian and avian TPO was found compared to the human (Homo sapiens) protein target using the U.S. Environmental Protection Agency’s Sequence Alignment to Predict Across Species Susceptibility (SeqAPASS v6.0; seqapass.epa.gov/seqapass/) tool, while acknowledging the potential existence of interspecies differences in conservation. No empirical evidence linking TPO inhibition to THSD was found for reptiles and birds. Furthermore, no empirical evidence linking THSD to altered visual function was found for reptiles, but this taxon is considered part of the plausible tDOA based on the evaluation by Haigis et al., 2023. Scientific inference and the consideration of structural/functional conservation of organs, systems and pathways indicate that altered visual function can plausibly be measured and is plausibly linked to THSD.

Known modulating factors:
Modulating Factor (MF) | Influence or Outcome | KER(s) involved
| |

References:
Haigis A-C., Vergauwen L., LaLone C.A., Villeneuve D.L., O'Brien J.M., Knapen D. (2023). Cross-species applicability of an adverse outcome pathway network for thyroid hormone system disruption. Toxicol Sci. 195, 1-27.
Lalone, C. A., Villeneuve, D. L., Doering, J. A., Blackwell, B. R., Transue, T. R., Simmons, C. W., Swintek, J., Degitz, S. J., Williams, A. J., and Ankley, G. T. (2018). Evidence for cross species extrapolation of mammalian-based high-throughput screening assay results. Environ. Sci. Technol. 52, 13960–13971